EC 3.1.3.10: glucose-1-phosphatase (BRENDA) (part 2 of 2)
Reaction: alpha-D-glucose 1-phosphate + H2O = D-glucose + phosphate

Protein in Triticosecale Wittmack: studied in [Ching 1984]
Natural substrates and products in Triticosecale Wittmack: D-glucose 1-phosphate + H2O -> D-glucose + phosphate [Ching 1984]
Substrates and products in Triticosecale Wittmack: ATP + H2O -> ADP + phosphate [Ching 1984]
Source tissue in Triticosecale Wittmack: endosperm [Ching 1984]
pH optimum in Triticosecale Wittmack: 5 [Ching 1984]
pH range in Triticosecale Wittmack: 5-5.5 [Ching 1984]
Temperature optimum in Triticosecale Wittmack: 30 °C [Ching 1984]
Names used in Triticosecale Wittmack: G-1-Pase [Ching 1984]

Protein in Enterobacter cloacae B11: isolate from seawater, gene AgpEnB11 [Kim 2010]
Natural substrates and products in Enterobacter cloacae B11: alpha-D-glucose 1-phosphate + H2O -> D-glucose + phosphate (high activity) [Kim 2010]; alpha-D-glucose 6-phosphate + H2O -> D-glucose + phosphate (high activity) [Kim 2010]
Substrates and products in Enterobacter cloacae B11: the enzyme hydrolyzes a wide variety of phosphorylated compounds, primarily small monosaccharide phosphates, overview [Kim 2010]

References:
[Ching 1984] Ching, T.M.; Thompson, D.M.; Metzger, R.J. Acid phosphatases and seed shriveling in triticale (1984), Plant Physiol., 76, 478-482.
[Kim 2010] Kim, Y.; Park, I.; Nam, B.; Kong, H.; Kim, W.; Lee, S.; Kim, K. Gene cloning, expression, and characterization of glucose-1-phosphatase from Enterobacter cloacae B11 (2010), Fish. Aqua. Sci., 13, 49-55.